UbiA prenyltransferase domain-containing protein 1 (gene UBIAD1, UniProt E7FB98, HMDBP14627); also called Protein barolo, Protein reddish

Organism: Danio rerio
EC: 2.5.1.-, 2.5.1.39
Specific function: Prenyltransferase that mediates the formation of menaquinone-4 (MK-4) and coenzyme Q10. MK-4 is a vitamin K2 isoform required for endothelial cell development. Mediates the conversion of phylloquinone (PK) into MK-4, probably by cleaving the side chain of phylloquinone (PK) to release 2-methyl-1,4-naphthoquinone (menadione; K3) and then prenylating it with geranylgeranyl pyrophosphate (GGPP) to form MK-4. Also plays a role in cardiovascular development independently of MK-4 biosynthesis, by acting as a coenzyme Q10 biosynthetic enzyme: coenzyme Q10, also named ubiquinone, plays an important antioxidant role in the cardiovascular system. Mediates biosynthesis of coenzyme Q10 in the Golgi membrane, leading to protect cardiovascular tissues from nos3/eNOS-dependent oxidative stress.
Domains: UbiA (PF01040)

Associated metabolites
vitamin K2

Pathways
menaquinone biosynthesis; ubiquinone biosynthesis

Gene Ontology
Biological process: circulatory system development; ubiquinone biosynthetic process via 3,4-dihydroxy-5-polyprenylbenzoate; menaquinone biosynthetic process; cellular response to fluid shear stress; endothelial cell development; vitamin K biosynthetic process; ubiquinone biosynthetic process
Cellular component: Golgi apparatus; endoplasmic reticulum membrane; integral to Golgi membrane; mitochondrion; endoplasmic reticulum
Molecular function: nitric-oxide synthase activity; antioxidant activity; prenyltransferase activity

References
PMID 23594743, PMID 23374346, PMID 23533172